EC 2.7.11.22: cyclin-dependent kinase (BRENDA) (part 14 of 23)

IC50 (continued):
- 0.0014 mM for (3Z)-5-bromo-3-[2-(4-fluorophenyl)-2-oxoethylidene]-1,3-dihydro-2H-indol-2-one (IC50 for mrk is 0.0014 mM, and for PK5 0.19 mM, only weak inhibition of parasite strains D6 and W2 growth); Plasmodium falciparum [Woodard 2003]
- 0.0014 mM for N-[5-(1,1-dioxidoisothiazolidin-2-yl)-1H-indazol-3-yl]-2-[4-(methylsulfonyl)phenyl]acetamide (with isozyme CDK4); Homo sapiens [Lee 2008]
- 0.00145 mM for 3-isopropyl-5,7-di[4-(2-pyridyl)benzyl]amino-1(2)H-pyrazolo[4,3-d]pyrimidine (isoform CDK2, at pH 7.5, temperature not specified in the publication); Homo sapiens [Vymetalova 2016]
- 0.001486 mM for 3-isopropyl-5-(4-methoxybenzyl)amino-7-[4-(2-pyridyl)benzyl]amino-1(2)H-pyrazolo[4,3-d]pyrimidine (isoform CDK2, at pH 7.5, temperature not specified in the publication); Homo sapiens [Vymetalova 2016]
- 0.0015 mM for N-[4-(benzylsulfonyl)phenyl]-4-[2-methyl-1-(1-methylethyl)-1H-imidazol-5-yl]pyrimidin-2-amine (with CDK4); Homo sapiens [Anderson 2008]
- 0.0015 mM for oxindole-based compounds (highly selective for mrk, IC50 of mrk is 0.0015 mM, low cross-reactivity with PK5 and human CDK1); Plasmodium falciparum [Woodard 2003]
- 0.0016 mM for N-[5-(1,1-dioxidoisothiazolidin-2-yl)-1H-indazol-3-yl]-2-naphthalen-2-ylacetamide (with isozyme CDK4); Homo sapiens [Lee 2008]
- 0.00175 mM for N-[5-(1,1-dioxidoisothiazolidin-2-yl)-1H-indazol-3-yl]-2-(4-hydroxyphenyl)acetamide (with isozyme CDK4); Homo sapiens [Lee 2008]
- 0.00176 mM for 8-(cyclopentylamino)-N-[1-(dimethylamino)propan-2-yl]-1-methyl-4,5-dihydro-1H-pyrazolo[4,3-h]quinazoline-3-carboxamide (pH 7.5, 30°C); Homo sapiens [Traquandi 2010]
- 0.001764 mM for 4-(1,3-benzothiazol-2-yl)-N-(1,3-thiazol-2-yl)thiophene-2-sulfonamide (pH 7.35, temperature not specified in the publication, inhibition of cdk5/p25); Homo sapiens [Malmstroem 2012]
- 0.0018 mM for 2-(3-bromophenyl)-N-[5-(1,1-dioxidoisothiazolidin-2-yl)-1H-indazol-3-yl]acetamide (with isozyme CDK4); Homo sapiens [Lee 2008]
- 0.0018 mM for N-[5-(1,1-dioxidoisothiazolidin-2-yl)-1H-indazol-3-yl]-2-(4-methylphenyl)acetamide (with isozyme CDK4); Homo sapiens [Lee 2008]
- 0.0018 mM for N-[5-(dipropylamino)-1H-indazol-3-yl]-2-phenylacetamide (with isozyme CDK2); Homo sapiens [Lee 2008]
- 0.0018 mM for roscovitine (CDK1); Homo sapiens [Ali 2009]
- 0.001942 mM for 5,6-dichloro-1-beta-D-ribofuranosyl-benzimidazole (isoform CDK9, at pH 7.5 and 37°C); Homo sapiens [Albert 2014]
- 0.002 mM for 2-(4-bromophenyl)-N-[5-(1,1-dioxidoisothiazolidin-2-yl)-1H-indazol-3-yl]acetamide (with isozyme CDK4); Homo sapiens [Lee 2008]
- 0.002 mM for 2-(4-chlorophenyl)-N-[5-(1,1-dioxidoisothiazolidin-2-yl)-1H-indazol-3-yl]acetamide (with isozyme CDK4); Homo sapiens [Lee 2008]
- 0.002 mM for N-(5-nitro-1H-indazol-3-yl)-2-phenylacetamide (with isozyme CDK2); Homo sapiens [Lee 2008]
- 0.002 mM for N-[5-(2,5-dioxoimidazolidin-1-yl)-1H-indazol-3-yl]-2-phenylacetamide (with isozyme CDK2); Homo sapiens [Lee 2008]
- 0.002136 mM for 3-isopropyl-5-[2-(dimethylamino)ethyl]amino-7-[4-(2-pyridyl)benzyl]amino-1(2)H-pyrazolo[4,3-d]pyrimidine (isoform CDK5, at pH 7.5, temperature not specified in the publication); Homo sapiens [Vymetalova 2016]
- 0.0022 mM for 2-(4-aminophenyl)-N-[5-(1,1-dioxidoisothiazolidin-2-yl)-1H-indazol-3-yl]acetamide (with isozyme CDK4); Homo sapiens [Lee 2008]
- 0.0022 mM for 2-biphenyl-4-yl-N-[5-(1,1-dioxidoisothiazolidin-2-yl)-1H-indazol-3-yl]acetamide (with isozyme CDK4); Homo sapiens [Lee 2008]
- 0.00249 mM for 1-methyl-8-[[2-(piperidin-1-yl)ethyl]amino]-4,5-dihydro-1Hpyrazolo[4,3-h]quinazoline-3-carboxamide (pH 7.5, 30°C); Homo sapiens [Traquandi 2010]
- 0.0025 mM for NU-6027 (CDK1); Homo sapiens [Leitch 2009]
- 0.0029 mM for (3Z)-5-bromo-3-[2-(4-methylphenyl)-2-oxoethylidene]-1,3-dihydro-2H-indol-2-one (IC50 for mrk is 0.0029 mM, and for PK5 0.12 mM, only weak inhibition of parasite strains D6 and W2 growth); Plasmodium falciparum [Woodard 2003]
- 0.003 mM for BS-181 (CDK5); Homo sapiens [Ali 2009]
- 0.003 mM for N-[5-(1,1-dioxidoisothiazolidin-2-yl)-1H-indazol-3-yl]-2-(4-fluorophenyl)acetamide (with isozyme CDK4); Homo sapiens [Lee 2008]
- 0.003 mM for N-[5-(1,1-dioxidoisothiazolidin-2-yl)-1H-indazol-3-yl]-2-naphthalen-1-ylacetamide (with isozyme CDK4); Homo sapiens [Lee 2008]
- 0.003 mM for Olomoucine (CDK5); Homo sapiens [Leitch 2009]
- 0.0031 mM for (3Z)-5-bromo-3-(2-oxo-2-phenylethylidene)-1,3-dihydro-2H-indol-2-one (IC50 for mrk is 0.0031 mM, and for PK5 0.12 mM, only weak inhibition of parasite strains D6 and W2 growth); Plasmodium falciparum [Woodard 2003]
- 0.0035 mM for (3Z)-3-[2-(4-bromophenyl)-2-oxoethylidene]-1,3-dihydro-2H-indol-2-one (IC50 for mrk is 0.0035 mM, and for PK5 0.13 mM, only weak inhibition of parasite strains D6 and W2 growth); Plasmodium falciparum [Woodard 2003]
- 0.0036 mM for 3-isopropyl-5,7-di[4-(2-pyridyl)benzyl]amino-1(2)H-pyrazolo[4,3-d]pyrimidine (isoform CDK5, at pH 7.5, temperature not specified in the publication); Homo sapiens [Vymetalova 2016]
- 0.0036 mM for N4-(6-aminopyrimidin-4-yl)-sulfanilamide (in 20 mM MOPS (pH 7.5), at 30°C); Homo sapiens [Liu 2008]
- 0.0037 mM for N-[5-(1,1-dioxidoisothiazolidin-2-yl)-1H-indazol-3-yl]-2-phenylacetamide (with isozyme CDK4); Homo sapiens [Lee 2008]
- 0.004 mM for (3Z)-3-(2-oxo-2-phenylethylidene)-1,3-dihydro-2H-indol-2-one (IC50 for mrk is 0.0040 mM, and for PK5 0.15 mM, only weak inhibition of parasite strains D6 and W2 growth); Plasmodium falciparum [Woodard 2003]
- 0.004 mM for CVT-313 (inhibitor used in treatment of neointimal hyperplasia, IC50 for CDK1 is 0.004 mM); Rattus norvegicus [Andres 2004]
- 0.004 mM for N-[5-(1,1-dioxidoisothiazolidin-2-yl)-1H-indazol-3-yl]-2-(3-methylphenyl)acetamide (with isozyme CDK4); Homo sapiens [Lee 2008]
- 0.0042 mM for BS-181 (CDK9); Homo sapiens [Ali 2009]
- 0.00426 mM for LAALS; Homo sapiens [Chen 2008b]
- 0.00431 mM for protopanaxatriol (pH 7.5, 37°C); Homo sapiens [Chen 2013]
- 0.004415 mM for 3-isopropyl-5-(4-methoxybenzyl)amino-7-[4-(2-pyridyl)benzyl]amino-1(2)H-pyrazolo[4,3-d]pyrimidine (isoform CDK5, at pH 7.5, temperature not specified in the publication); Homo sapiens [Vymetalova 2016]
- 0.0045 mM for 4-(1,3-benzothiazol-2-yl)thiophene-2-sulfonamide (pH 7.35, temperature not specified in the publication, inhibition of cdk2/cyclin E); Homo sapiens [Malmstroem 2012]
- 0.004585 mM for N-1-dimethyl-8-[(1-methylpiperidin-4-yl)amino]-4,5-dihydro-1H-pyrazolo[4,3-h]quinazoline-3-carboxamide (pH 7.5, 30°C); Homo sapiens [Traquandi 2010]
- 0.005 mM for NU-2058 (CDK1); Homo sapiens [Leitch 2009]
- 0.00509 mM for ethyl [2-([[4-(1,3-benzothiazol-2-yl)thiophen-2-yl]sulfonyl]amino)-1,3-thiazol-4-yl]acetate (pH 7.35, temperature not specified in the publication, inhibition of cdk5/p25); Homo sapiens [Malmstroem 2012]
- 0.00547 mM for 4-(1,3-benzothiazol-2-yl)-N-(pyridin-2-ylmethyl)thiophene-2-sulfonamide (pH 7.35, temperature not specified in the publication, inhibition of cdk5/p25); Homo sapiens [Malmstroem 2012]
- 0.00548 mM for 4-(1,3-benzothiazol-2-yl)-N-(1,3-thiazol-2-yl)thiophene-2-sulfonamide (pH 7.35, temperature not specified in the publication, inhibition of cdk2/cyclin E); Homo sapiens [Malmstroem 2012]
- 0.0056 mM for 4-[[4-(1,2-dimethyl-1H-imidazol-5-yl)pyrimidin-2-yl]amino]-N-(2-methoxyethyl)benzenesulfonamide (with isozyme CDK4); Homo sapiens [Anderson 2008]
- 0.00631 mM for 4-(6-acetyl-1,3-benzothiazol-2-yl)thiophene-2-sulfonamide (pH 7.35, temperature not specified in the publication, inhibition of cdk5/p25); Homo sapiens [Malmstroem 2012]
- 0.00672 mM for 4-(1,3-benzothiazol-2-yl)-N-(pyridin-2-ylmethyl)thiophene-2-sulfonamide (pH 7.35, temperature not specified in the publication, inhibition of cdk2/cyclin E); Homo sapiens [Malmstroem 2012]
- 0.00678 mM for 4-[7-(4-fluorophenyl)-1,3-benzothiazol-2-yl]thiophene-2-sulfonamide (pH 7.35, temperature not specified in the publication, inhibition of cdk5/p25); Homo sapiens [Malmstroem 2012]
- 0.0069 mM for ginsenoside F1 (pH 7.5, 37°C); Homo sapiens [Chen 2013]
- 0.007 mM for Olomoucine (CDK1); Homo sapiens [Leitch 2009]
- 0.007 mM for Olomoucine (CDK2); Homo sapiens [Leitch 2009]
- 0.0071 mM for N-[5-(2-oxopiperidin-1-yl)-1H-indazol-3-yl]-2-phenylacetamide (with isozyme CDK2); Homo sapiens [Lee 2008]
- 0.00728 mM for ginsenoside Rh1 (pH 7.5, 37°C); Homo sapiens [Chen 2013]
- 0.00742 mM for 4-(1,3-benzothiazol-2-yl)-N-hydroxythiophene-2-sulfonamide (pH 7.35, temperature not specified in the publication, inhibition of cdk5/p25); Homo sapiens [Malmstroem 2012]
- 0.0076 mM for olomoucine II (CDK1); Homo sapiens [Leitch 2009]
- 0.007704 mM for 4-(1,3-benzothiazol-2-yl)-N-[5-(morpholin-4-yl)pyridin-2-yl]thiophene-2-sulfonamide (pH 7.35, temperature not specified in the publication, inhibition of cdk5/p25); Homo sapiens [Malmstroem 2012]
- 0.00785 mM for ginsenoside Rg1 (pH 7.5, 37°C); Homo sapiens [Chen 2013]
- 0.0081 mM for BS-181 (CDK1); Homo sapiens [Ali 2009]
- 0.00822 mM for 4-(1,3-benzothiazol-2-yl)-N-(4,5-dimethyl-1,3-thiazol-2-yl)thiophene-2-sulfonamide (pH 7.35, temperature not specified in the publication, inhibition of cdk5/p25); Homo sapiens [Malmstroem 2012]
- 0.008274 mM for 4-(1,3-benzothiazol-2-yl)-N-(4-methylpyridin-2-yl)thiophene-2-sulfonamide (pH 7.35, temperature not specified in the publication, inhibition of cdk5/p25); Homo sapiens [Malmstroem 2012]
- 0.0086 mM for N-(2-methoxyethyl)-4-[[4-(1,2,4-trimethyl-1H-imidazol-5-yl)pyrimidin-2-yl]amino]benzenesulfonamide (with CDK4, IC50 above 0.0086 mM); Homo sapiens [Anderson 2008]
- 0.00888 mM for [(2R)-1-[[4-(1,3-benzothiazol-2-yl)thiophen-2-yl]sulfonyl]pyrrolidin-2-yl]methanol (pH 7.35, temperature not specified in the publication, inhibition of cdk5/p25); Homo sapiens [Malmstroem 2012]
- 0.009 mM for 4-[[4-(1-cyclopropyl-2-methyl-1H-imidazol-5-yl)pyrimidin-2-yl]amino]-N-(2-methoxyethyl)benzenesulfonamide (with CDK4, IC50 above 0.009 mM); Homo sapiens [Anderson 2008]
- 0.00901 mM for ginsenoside Re (pH 7.5, 37°C); Homo sapiens [Chen 2013]
- 0.00976 mM for ginsenoside Rf (pH 7.5, 37°C); Homo sapiens [Chen 2013]
- 0.00994 mM for 4-(1,3-benzothiazol-2-yl)-N-(5-hydroxypyridin-2-yl)thiophene-2-sulfonamide (pH 7.35, temperature not specified in the publication, inhibition of cdk5/p25); Homo sapiens [Malmstroem 2012]
- 0.01 mM for 8-(cyclopentylamino)-N-[2-(dimethylamino)ethyl]-N-1-dimethyl-4,5-dihydro-1H-pyrazolo[4,3-h]quinazoline-3-carboxamide (pH 7.5, 30°C); Homo sapiens [Traquandi 2010]
- 0.01 mM for 8-amino-1-methyl-4,5-dihydro-1H-pyrazolo[4,3-h]quinazoline-3-carboxamide (pH 7.5, 30°C); Homo sapiens [Traquandi 2010]
- 0.01 mM for [8-(cyclopentylamino)-1-methyl-4,5-dihydro-1H-pyrazolo[4,3-h]quinazolin-3-yl](4-methylpiperazin-1-yl)methanone (pH 7.5, 30°C); Homo sapiens [Traquandi 2010]
- 0.01 mM for alsterpaullone (IC50 above 0.01 mM, CDK4); Homo sapiens [Leitch 2009]
- 0.01 mM for purvalanol B (IC50 above 0.01 mM, CDK4); Homo sapiens [Leitch 2009]
- 0.01 mM for staurosporine (IC50 above 0.01 mM, CDK4); Homo sapiens [Leitch 2009]
- 0.0108 mM for ginsenoside Rg2 (pH 7.5, 37°C); Homo sapiens [Chen 2013]
- 0.012 mM for (3Z)-3-[2-(4-bromophenyl)-2-oxoethylidene]-1,3-dihydro-2H-indol-2-one (IC50 for CDK1 is 0.012 mM); Homo sapiens [Woodard 2003]
- 0.012 mM for NU-2058 (CDK2); Homo sapiens [Leitch 2009]
- 0.0142 mM for (R)-roscovitine (CDK4); Homo sapiens [Leitch 2009]
- 0.0153 mM for roscovitine (CDK4); Homo sapiens [Ali 2009]
- 0.016 mM for (3Z)-3-(2-oxo-2-phenylethylidene)-1,3-dihydro-2H-indol-2-one (IC50 for CDK1 is above 0.016 mM); Homo sapiens [Woodard 2003]
- 0.0198 mM for olomoucine II (CDK4); Homo sapiens [Leitch 2009]
- 0.02 mM for fascaplysin (CDK5); Homo sapiens [Leitch 2009]
- 0.024 mM for (4-[[4-amino-6-(cyclohexylmethoxy)pyrimidin-2-yl]amino]phenyl)acetonitrile (with isozyme CDK2); Homo sapiens [Marchetti 2007]
- 0.02496 mM for ginsenoside Rb1 (pH 7.5, 37°C); Homo sapiens [Chen 2013]
- 0.026 mM for N2-(3-bromophenyl)-6-(cyclohexylmethoxy)pyrimidine-2,4-diamine (with isozyme CDK2); Homo sapiens [Marchetti 2007]
- 0.0261 mM for TAALS; Homo sapiens [Chen 2008b]
- 0.028 mM for roscovitine (CDK6); Homo sapiens [Ali 2009]
- 0.029 mM for (3Z)-5-bromo-3-[2-(4-fluorophenyl)-2-oxoethylidene]-1,3-dihydro-2H-indol-2-one (IC50 for CDK1 is 0.029 mM); Homo sapiens [Woodard 2003]
- 0.029 mM for (3Z)-5-bromo-3-[2-(4-methylphenyl)-2-oxoethylidene]-1,3-dihydro-2H-indol-2-one (IC50 for CDK1 is 0.029 mM); Homo sapiens [Woodard 2003]
- 0.03 mM for (3Z)-5-bromo-3-(2-oxo-2-phenylethylidene)-1,3-dihydro-2H-indol-2-one (IC50 for CDK1 is 0.030 mM); Homo sapiens [Woodard 2003]
- 0.033 mM for (3-[[4-amino-6-(cyclohexylmethoxy)-5-nitrosopyrimidin-2-yl]amino]phenyl)acetonitrile (with isozyme CDK2); Homo sapiens [Marchetti 2007]
- 0.033 mM for BS-181 (CDK4); Homo sapiens [Ali 2009]
- 0.04 mM for PD183812 (IC50 above 0.04 mM, CDK1); Homo sapiens [Leitch 2009]
- 0.047 mM for BS-181 (CDK6); Homo sapiens [Ali 2009]
- 0.05 mM for fascaplysin (IC50 above 0.05 mM, CDK2); Homo sapiens [Leitch 2009]
- 0.059 mM for 4-[[4-amino-6-(cyclohexylmethoxy)pyrimidin-2-yl]amino]benzamide (with isozyme CDK2); Homo sapiens [Marchetti 2007]
- 0.06 mM for 6-(cyclohexylmethoxy)-N2-[3-(methylsulfanyl)phenyl]pyrimidine-2,4-diamine (with isozyme CDK2); Homo sapiens [Marchetti 2007]
- 0.1 mM for fascaplysin (IC50 above 0.1 mM, CDK1); Homo sapiens [Leitch 2009]
- 0.1 mM for N-[5-(dibutylamino)-1H-indazol-3-yl]-2-phenylacetamide (with isozyme CDK2, IC50 above 0.1 mM); Homo sapiens [Lee 2008]
- 0.215 mM for CVT-313 (IC50 for CDK4 0.215 mM); Rattus norvegicus [Andres 2004]
- 1 mM for Olomoucine (IC50 above 1.0 mM, CDK4); Homo sapiens [Leitch 2009]

KM:
- kinetics of Cdk1-As1 mutant with cyclins 5B and 2B in reaction with different substrates, overview; Saccharomyces cerevisiae [Loog 2005]
- multisite phosphorylation and network dynamics of cyclin-dependent kinase signaling in the eukaryotic cell cycle, mathematical modeling of the enzyme complex behaviour, calculation of kinetics and dynamics, overview; eukaryota [Yang 2004]
- 0.00285 mM for PKTPKKAKKL (pH 7.5, 37°C); Homo sapiens [Chen 2013]
- 0.003 mM for Fin1 (pH 7.4, Cdk1-as1/cyclin 5B); Saccharomyces cerevisiae [Loog 2005]
- 0.00522 mM for ATP (pH 7.5, 37°C); Homo sapiens [Chen 2013]
- 0.017 mM for ATP (in 20 mM MOPS (pH 7.5), at 30°C); Homo sapiens [Liu 2008]
- 0.046 mM for ADAQHATPPKKKRKVEDPKDF (pH 7.4, Cdk1-as1/cyclin 2B); Saccharomyces cerevisiae [Loog 2005]
- 0.521 mM for ADAQHATPPKKKRKVEDPKDF (pH 7.4, Cdk1-as1/cyclin 5B); Saccharomyces cerevisiae [Loog 2005]

kcat:
- 0.28 s-1 for ATP (in 20 mM MOPS (pH 7.5), at 30°C); Homo sapiens [Liu 2008]
- 1.7 s-1 for Fin1 (pH 7.4, Cdk1-as1/cyclin 5B); Saccharomyces cerevisiae [Loog 2005]
- 1.9 s-1 for ADAQHATPPKKKRKVEDPKDF (pH 7.4, Cdk1-as1/cyclin 5B); Saccharomyces cerevisiae [Loog 2005]
- 3.15 s-1 for ADAQHATPPKKKRKVEDPKDF (pH 7.4, Cdk1-as1/cyclin 2B); Saccharomyces cerevisiae [Loog 2005]

Specific activity:
- large scale activity assay with recombinant enzyme in a protein chip consisting of a microwell array with protein covalently attached to the wells via a 3-glycidoxypropyltrimethoxysilane crosslinker, overview; Saccharomyces cerevisiae [Zhu 2000]

Function:
- Cdk5 is a proline-directed Ser/Thr protein kinase that is activated by binding to a regulatory subunit p35 or p39, activation mechanism of Cdk5, overview; Homo sapiens [Hisanaga 2010]
- Cks1 subunit is involved in SCF-dependent degradation of Cdk inhibitors, while Cks2 subunit is not. Cks1 deficiency is protective against tumor development in genetically engineered mouse models of lymphoma and mammary tumorigenesis; Homo sapiens [Liberal 2012]
- amino acids in cluster A and B modulate substrate recognition and specificity. Substrate phosphorylation by CDK6 with K-cyclin from Kaposi sarcoma herpesvirus, K-cyclin expression in U2OS cells leads to fragmentation of actin stress fibers; Homo sapiens [Cuomo 2011]
- effect of ginsenosides on Alzheimer's disease may be involved with the regulation of activities of cdk5/p25. Enzyme activity measurement by mass spectrometry, UPLC/TQMS method development, usage with liquid chromatographic separation of product, overview; Homo sapiens [Chen 2013]
- inhibition of CDK9 with flavopiridol does not result in loss of Bcl2A; Homo sapiens [Wang 2012]
- evolution (cyclin-dependent kinase 5 belongs to a family of proline-directed serine/threonine kinases); Homo sapiens [Malmstroem 2012]
- evolution (cyclin-dependent kinase 5, Cdk5, is a member of the family of Cdks. Cdks are proline-directed Ser/Thr protein kinases that are activated by binding a regulatory subunit called cyclin, comparison of neuronal and cycling Cdks, overview. Cdk5 may have evolved from cycling Cdks to function in post-mitotic neurons); Mus musculus, Homo sapiens [Hisanaga 2010]
- evolution (primate herpesviruses, including the oncogenic Kaposi sarcoma herpesvirus, encode cyclinDhomologues. Viral cyclins have diverged from their cellular progenitor in that they elicit holoenzyme activity independent of activating phosphorylation by the CDK-activating kinase and resistant to inhibition by CDK inhibitors); Human gammaherpesvirus 8 [Cuomo 2011]
- malfunction (Cdk5 null mice exhibit perinatal lethality with abnormal positioning of neurons in the brain. Ballooned perikarya of large neurons in the brainstem and cytoplasmic vacuoles in brain nuclei are described for Cdk5 null mice. Similar phenotypes were also observed in the p35-/- p39-/- double null mutant); Mus musculus [Hisanaga 2010]
- malfunction (cdk5 knockdown results in supernumerary spinal and cranial motor neurons. While a dominant negative, kinase-dead cdk5 promotes the generation of supernumerary motor neurons, over-expression of cdk5 suppresses motor neuron development); Danio rerio [Kanungo 2009]
- malfunction (differentiated SHSY5Y cells and human neurons show increased cell death from DNA damage induced by camptothecin treatment when Cdk5 is knocked down with siRNA. Increased sensitivity against UV-irradiation is also observed in neurons and other terminally differentiated cells such as podocytes when the expression of Cdk5 and its activators p35 or cyclin I are reduced with siRNA. Knockout of Cdk5 or p35 results in inverted layers of neurons in the cerebral cortex. Longterm inactivation of Cdk5 triggers cell death as well as hyperactivation of Cdk5 by p25. Pro-death activity is suppressed by membrane association of Cdk5 via myristoylation of p35); Homo sapiens [Hisanaga 2010]
- malfunction (enzyme depletion results in enlargement of the flagellar pocket and defects in endocytosis); Trypanosoma brucei [Monnerat 2013]
- malfunction (inhibition of CDK activity at the shoot apex results in premature differentiation of shoot apical meristem cells. Cell-cycle inhibition in the STM domain affects cell division in the meristem and the developing organs); Arabidopsis thaliana [Gaamouche 2010]
- malfunction (inhibition of cyclin-dependent kinases 7 and 9 drives apoptosis to promote resolution of inflammation, CDK and protein synthesis inhibitors induce neutrophil apoptosis, overview. Cdk inhibitor R-roscovitine affects global gene transcription in LPS-stimulated and -unstimulated primary human neutrophils, overview); Homo sapiens [Leitch 2012]
- malfunction (isoform CDK12 depletion leads to a loss of expression of RNA processing factors and to defects in RNA processing); Homo sapiens [Liang 2015]
- malfunction (isoform CDK13 depletion leads to a loss of expression of RNA processing factors and to defects in RNA processing); Homo sapiens [Liang 2015]
- malfunction (silencing of CDC2L1 can influence the cells from G0/G1 to S phase transition); Bombyx mori [Li 2016]
- malfunction (silencing of CDK1 can influence the cells from G0/G1 to S phase transition); Bombyx mori [Li 2016]
- malfunction (silencing of CDK1, CDK10, CDK12, and CDC2L1 can influence the cells from G0/G1 to S phase transition); Bombyx mori [Li 2016]
- malfunction (silencing of CDK10 can influence the cells from G0/G1 to S phase transition); Bombyx mori [Li 2016]
- malfunction (silencing of CDK12 can influence the cells from G0/G1 to S phase transition); Bombyx mori [Li 2016]
- malfunction (the inhibition of cdk-5 activity has neuroprotective effect on neurons in Niemann-Pick disease type C mice); Mus musculus [Hao 2009]
- malfunction (treatment of leaf cells with a CDK inhibitor or induction of dominant-negative CDKA1 protein inhibits not only cell cycle progression but also tip growth and protonemal gene expression); Physcomitrium patens [Ishikawa 2011]
- metabolism (activity of cyclin-dependent kinase A links cell cycle reactivation and the acquisition of new cell-type characteristics during reprogramming in the moss Physcomitrella patens, overview. Cell cycle progression is not required for acquisition of protonema cell-type characteristics); Physcomitrium patens [Ishikawa 2011]
- metabolism (cell cycle regulation is characterized by alternating activities of cyclin-dependent kinases and of the ubiquitin ligase anaphase promoting complex/cyclosome, overview. The latter is inhibited during S-phase by early mitotic inhibitor 1, which is negatively regulated by phosphorylation through CDKs, allowing the accumulation of cyclins A and B and to prevent re-replication, overview); Homo sapiens [Moshe 2011]
- metabolism (cyclin-dependent kinase subunit 1 and 2 natural overexpression in human mammary epithelial and breast cancer-derived cells, as well as in other cell types, leads to override of the intra-S-phase checkpoint that blocks DNA replication in response to replication stress. Specifically, binding of Cks1 or Cks2 to cyclin-dependent kinase 2 confers partial resistance to the effects of inhibitory tyrosine phosphorylation mediated by the intra-S-phase checkpoint, allowing cells to continue replicating DNA even under conditions of replicative stress, a mechanism contributing to tumor development. Cks protein overexpression does not affect checkpoint signaling through modulation of Cdk2 inhibitory phosphorylation); Homo sapiens [Liberal 2012]
- metabolism (cyclin-dependent kinases 7 and 9 specifically regulate neutrophil transcription); Homo sapiens [Leitch 2012]
- metabolism (cycling Cdks and neuronal Cdk5 are inversely expressed during neuronal differentiation. Upon neuronal differentiation, cycling Cdks, which are active in proliferating neuronal precursor cells, are down-regulated and Cdk5-p35 is upregulated); Mus musculus, Homo sapiens [Hisanaga 2010]
- metabolism (the primary cellular mechanism that restricts cyclin D1/CDK4 activity is cytoplasmic, ubiquitin-mediated degradation of cyclin D1 during S-phase. Mutations that disrupt this event, via within the cyclin D1 degron or inactivating the cyclin D1 E3 ligase, Fbx4, directly contribute to neoplastic growth); Mus musculus, Homo sapiens [Aggarwal 2010]
- metabolism S595 phosphorylation may globally couple the cell cycle machinery to regulatory pathways that impact eEF2K activity, eEF2 S595 phosphorylation is increased in mitosis. Cyclin A-CDK2 shuttles from the cytoplasm to the nucleus and could phosphorylate eEF2 in interphase cells; Homo sapiens [Hizli 2013]
- physiological function (CDK-mediated phosphorylation of early mitotic inhibitor 1 prevents its binding to ubiquitin ligase anaphase promoting complex/cyclosome); Homo sapiens [Moshe 2011]
- physiological function (CDK1 and CDK2 have integral roles in the cell cycle, putative roles in transcriptional regulation and a controversial role in apoptosis. CDK5 is involved in apoptosis, transcription, differentiation, and endocytosis. CDK7 is a CDK-activating kinase responsible for enhancing the kinase activity of CDK1 and 2. CDK7 associated with cyclin H and MAT1 is responsible for initiation of transcription by the holoenzyme RNA Pol II. Regulation of transcription of Mcl-1 and involvement in pivotal inflammatory signalling via NF-kappaB are functions of CDK7 and CDK9. CDK4 and CDK6 are required for progression through G1 phase. CDK3 is implicated in G0 exit and G1/S phase transition in the cell cycle, CDK10 has a role in transition from G2 to M phase. CDK11 has potentially dual roles in transcription that do not involve direct phosphorylation of RNA polymerase II C-terminal domain.); Homo sapiens [Leitch 2009]
- physiological function (CDK9 is a component of the P-TEFb complex involved in transcriptional regulation. CDK9 activity is a key regulator of neutrophil lifespan, preventing apoptosis by maintaining levels of short lived anti-apoptotic proteins such as Mcl-1. Upon association with its activating partner cyclin T1, CDK9 forms P-TEFb, a general transcription factor responsible for phosphorylating the C-terminal domain of RNA polymerase II); Homo sapiens [Wang 2012]
- physiological function (Cdk5 appears to be involved in the regulation of neuronal survival both during neuronal development and under stress conditions); Mus musculus [Hisanaga 2010]
- physiological function (Cdk5 regulates multiple neuronal activities neuronal migration, neurite extension, and synapse formation during brain development, as well as in synaptic activities in mature neurons and neuronal cell death in neurodegenerative diseases, and it controls life and death of the neuronal cells, pro-death activities of Cdk5-p25, overview. Knockdown of Cdk5 by siRNA reduces the number of Rohon-Beard spinal sensory neurons and increases the number of apoptotic neurons in the brain. When global ischemia is induced by occlusion, Cdk5 death activity occurs in the cytoplasm but not in the nucleus, thus the pro-death activity of Cdk5 depends on the cellular localization of the active Cdk5 complex and death signaling. Cdk5 is required for phosphorylation of signal transduction and activation of transcription 3, STAT3, also related to the pathogenesis of Alzheimer's disease, Cdk5-p35 activity functions as a survival factor in a cell-death model of neurodegenerative disorders. Up-regulated Cdk5 induces phosphorylation of STAT3 at Ser727 to bind the BACE1 promoter, which enhances BACE1 transcription and leads to an increase in protein and activity of BACE1, ultimately resulting in amyloid beta production. Cdk5-p25 phosphorylates p53 on Ser15, Ser33, and Ser44, and phosphorylated p53 is prevented from Hdm-2-mediated ubiquitination and proteasomal degradation in SH-SY5Y cells); Homo sapiens [Hisanaga 2010]
- physiological function (PP2A enhancement of CDK8 is independent of RV-cyclin expression and likely plays a role in the normal regulation of CDK8); Homo sapiens [Rovnak 2012]
- physiological function (a specific G2/M form of Cdc28 can phosphorylate in vitro the N-terminal region of Rad9 on nine consensus CDK phosphorylation sites, N-terminal CDK consensus sites are phosphorylated by Cdc28/Clb2 and are required for activation of Chk1. The integrity of CDK consensus sites and the activity of Cdc28 are required for both the activation of the Chk1 checkpoint kinase and its interaction with Rad9. Phosphorylation of T143 is the most important feature promoting Rad9/Chk1 interaction, while the much more abundant phosphorylation of the neighbouring T125 residue impedes the Rad9/Chk1 interaction. CDK-dependent activation of Chk1 controls Rad9/Chk1 interaction); Saccharomyces cerevisiae [Abreu 2013]
- physiological function (cdc2-related kinase 12 is an essential protein in bloodstream stage Trypanosoma brucei); Trypanosoma brucei [Monnerat 2013]
- physiological function (cdk5 plays a critical role in spinal and cranial motor neuron development); Danio rerio [Kanungo 2009]
- physiological function (cyclin-dependent kinases 7 and 9 specifically regulate neutrophil transcription, overview); Homo sapiens [Leitch 2012]
- physiological function (cyclin/cyclin-dependent kinase (CDK) complexes are critical regulators of cellular proliferation. A complex network of regulatory mechanisms has evolved to control their activity, including activating and inactivating phosphorylation of the catalytic CDK subunit and inhibition through specific regulatory proteins, molecular mechanism, overview); Homo sapiens [Cuomo 2011]
- physiological function (enzyme Cdk3 is essential for the initiation of meiosis in Tetrahymena thermophile); Tetrahymena thermophila [Yan 2016]

References:
[Zhu 2000] Zhu, H.; Klemic, J.F.; Chang, S.; Bertone, P.; Casamayor, A.; Klemic, K.G.; Smith, D.; Gerstein, M.; Reed, M.A.; Snyder, M. Analysis of yeast protein kinases using protein chips (2000), Nat. Genet., 26, 283-289.
[Yang 2004] Yang, L.; MacLellan, W.R.; Han, Z.; Weiss, J.N.; Qu, Z. Multisite phosphorylation and network dynamics of cyclin-dependent kinase signaling in the eukaryotic cell cycle (2004), Biophys. J., 86, 3432-3443.
[Andres 2004] Andres, V. Control of vascular cell proliferation and migration by cyclin-dependent kinase signalling: new perspectives and therapeutic potential (2004), Cardiovasc. Res., 63, 11-21.
[Woodard 2003] Woodard, C.L.; Li, Z.; Kathcart, A.K.; Terrell, J.; Gerena, L.; Lopez-Sanchez, M.; Kyle, D.E.; Bhattacharjee, A.K.; Nichols, D.A.; Ellis, W.; Prigge, S.T.; Geyer, J.A.; Waters, N.C. Oxindole-based compounds are selective inhibitors of Plasmodium falciparum cyclin dependent protein kinases (2003), J. Med. Chem., 46, 3877-3882.
[Loog 2005] Loog, M.; Morgan, D.O. Cyclin specificity in the phosphorylation of cyclin-dependent kinase substrates (2005), Nature, 434, 104-108.
[Liu 2008] Liu, M.; Choi, S.; Cuny, G.D.; Ding, K.; Dobson, B.C.; Glicksman, M.A.; Auerbach, K.; Stein, R.L. Kinetic studies of Cdk5/p25 kinase: phosphorylation of tau and complex inhibition by two prototype inhibitors (2008), Biochemistry, 47, 8367-8377.
[Lee 2008] Lee, J.; Choi, H.; Kim, K.H.; Jeong, S.; Park, J.W.; Baek, C.S.; Lee, S.H. Synthesis and biological evaluation of 3,5-diaminoindazoles as cyclin-dependent kinase inhibitors (2008), Bioorg. Med. Chem. Lett., 18, 2292-2295.
[Anderson 2008] Anderson, M.; Andrews, D.M.; Barker, A.J.; Brassington, C.A.; Breed, J.; Byth, K.F.; Culshaw, J.D.; Finlay, M.R.; Fisher, E.; McMiken, H.H.; Green, C.P.; Heaton, D.W.; Nash, I.A.; Newcombe, N.J.; Oakes, S.E.; Pauptit, R.A.; Roberts, A.; Stanway, J.J.; Thomas, A.P.; Tucker, J.A.; Walker, M.; Weir, H.M. Imidazoles: SAR and development of a potent class of cyclin-dependent kinase inhibitors (2008), Bioorg. Med. Chem. Lett., 18, 5487-5492.
[Marchetti 2007] Marchetti, F.; Sayle, K.L.; Bentley, J.; Clegg, W.; Curtin, N.J.; Endicott, J.A.; Golding, B.T.; Griffin, R.J.; Haggerty, K.; Harrington, R.W.; Mesguiche, V.; Newell, D.R.; Noble, M.E.; Parsons, R.J.; Pratt, D.J.; Wang, L.Z.; Hardcastle, I.R. Structure-based design of 2-arylamino-4-cyclohexylmethoxy-5-nitroso-6-aminopyrimidine inhibitors of cyclin-dependent kinase 2 (2007), Org. Biomol. Chem., 5, 1577-1585.
[Chen 2008b] Chen, H.; Van Duyne, R.; Zhang, N.; Kashanchi, F.; Zeng, C. A novel binding pocket of cyclin-dependent kinase 2 (2008), Proteins, 74, 122-132.
[Kanungo 2009] Kanungo, J.; Zheng, Y.L.; Amin, N.D.; Kaur, S.; Ramchandran, R.; Pant, H.C. Specific inhibition of cyclin-dependent kinase 5 activity induces motor neuron development in vivo (2009), Biochem. Biophys. Res. Commun., 386, 263-267.
[Leitch 2009] Leitch, A.E.; Haslett, C.; Rossi, A.G. Cyclin-dependent kinase inhibitor drugs as potential novel anti-inflammatory and pro-resolution agents (2009), Br. J. Pharmacol., 158, 1004-1016.
[Ali 2009] Ali, S.; Heathcote, D.A.; Kroll, S.H.; Jogalekar, A.S.; Scheiper, B.; Patel, H.; Brackow, J.; Siwicka, A.; Fuchter, M.J.; Periyasamy, M.; Tolhurst, R.S.; Kanneganti, S.K.; Snyder, J.P.; Liotta, D.C.; Aboagye, E.O.; Barrett, A.G.; Coombes, R.C. The development of a selective cyclin-dependent kinase inhibitor that shows antitumor activity (2009), Cancer Res., 69, 6208-6215.
[Hao 2009] Hao, Y.; Pan, D.; Zhang, M.; Xu, J.; Li, L.; Wei, J.; Wang, X. The neuroprotective effects of cyclin-dependent kinase-5 inhibition in mice with Niemann-Pick disease type C (2009), J. Huazhong Univ. Sci. Technol. Med. Sci., 29, 324-329.
[Malmstroem 2012] Malmstroem, J.; Viklund, J.; Slivo, C.; Costa, A.; Maudet, M.; Sandelin, C.; Hiller, G.; Olsson, L.L.; Aagaard, A.; Geschwindner, S.; Xue, Y.; Vasaenge, M. Synthesis and structure-activity relationship of 4-(1,3-benzothiazol-2-yl)-thiophene-2-sulfonamides as cyclin-dependent kinase 5 (cdk5)/p25 inhibitors (2012), Bioorg. Med. Chem. Lett., 22, 5919-5923.
[Aggarwal 2010] Aggarwal, P.; Vaites, L.P.; Kim, J.K.; Mellert, H.; Gurung, B.; Nakagawa, H.; Herlyn, M.; Hua, X.; Rustgi, A.K.; McMahon, S.B.; Diehl, J.A. Nuclear cyclin D1/CDK4 kinase regulates CUL4 expression and triggers neoplastic growth via activation of the PRMT5 methyltransferase (2010), Cancer Cell, 18, 329-340.
[Leitch 2012] Leitch, A.E.; Lucas, C.D.; Marwick, J.A.; Duffin, R.; Haslett, C.; Rossi, A.G. Cyclin-dependent kinases 7 and 9 specifically regulate neutrophil transcription and their inhibition drives apoptosis to promote resolution of inflammation (2012), Cell Death Differ., 19, 1950-1961.
[Moshe 2011] Moshe, Y.; Bar-On, O.; Ganoth, D.; Hershko, A. Regulation of the action of early mitotic inhibitor 1 on the anaphase-promoting complex/cyclosome by cyclin-dependent kinases (2011), J. Biol. Chem., 286, 16647-16657.
[Cuomo 2011] Cuomo, M.E.; Platt, G.M.; Pearl, L.H.; Mittnacht, S. Cyclin-cyclin-dependent kinase regulatory response is linked to substrate recognition (2011), J. Biol. Chem., 286, 9713-9725.
[Traquandi 2010] Traquandi, G.; Ciomei, M.; Ballinari, D.; Casale, E.; Colombo, N.; Croci, V.; Fiorentini, F.; Isacchi, A.; Longo, A.; Mercurio, C.; Panzeri, A.; Pastori, W.; Pevarello, P.; Volpi, D.; Roussel, P.; Vulpetti, A.; Brasca, M.G. Identification of potent pyrazolo[4,3-h]quinazoline-3-carboxamides as multi-cyclin-dependent kinase inhibitors (2010), J. Med. Chem., 53, 2171-2187.
[Hisanaga 2010] Hisanaga, S.; Endo, R. Regulation and role of cyclin-dependent kinase activity in neuronal survival and death (2010), J. Neurochem., 115, 1309-1321.
[Rovnak 2012] Rovnak, J.; Brewster, C.D.; Quackenbush, S.L. Retroviral cyclin enhances cyclin-dependent kinase-8 activity (2012), J. Virol., 86, 5742-5751.
[Hizli 2013] Hizli, A.A.; Chi, Y.; Swanger, J.; Carter, J.H.; Liao, Y.; Welcker, M.; Ryazanov, A.G.; Clurman, B.E. Phosphorylation of eukaryotic elongation factor 2 (eEF2) by cyclin A-cyclin-dependent kinase 2 regulates its inhibition by eEF2 kinase (2013), Mol. Cell. Biol., 33, 596-604.
[Ishikawa 2011] Ishikawa, M.; Murata, T.; Sato, Y.; Nishiyama, T.; Hiwatashi, Y.; Imai, A.; Kimura, M.; Sugimoto, N.; Akita, A.; Oguri, Y.; Friedman, W.E.; Hasebe, M.; Kubo, M. Physcomitrella cyclin-dependent kinase A links cell cycle reactivation to other cellular changes during reprogramming of leaf cells (2011), Plant Cell, 23, 2924-2938.
[Gaamouche 2010] Gaamouche, T.; Manes, C.L.; Kwiatkowska, D.; Berckmans, B.; Koumproglou, R.; Maes, S.; Beeckman, T.; Vernoux, T.; Doonan, J.H.; Traas, J.; Inze, D.; De Veylder, L. Cyclin-dependent kinase activity maintains the shoot apical meristem cells in an undifferentiated state (2010), Plant J., 64, 26-37.
[Abreu 2013] Abreu, C.M.; Kumar, R.; Hamilton, D.; Dawdy, A.W.; Creavin, K.; Eivers, S.; Finn, K.; Balsbaugh, J.L.; OConnor, R.; Kiely, P.A.; Shabanowitz, J.; Hunt, D.F.; Grenon, M.; Lowndes, N.F. Site-specific phosphorylation of the DNA damage response mediator rad9 by cyclin-dependent kinases regulates activation of checkpoint kinase 1 (2013), PLoS Genet., 9, e1003310.
[Wang 2012] Wang, H.; Xu, Y.; Fang, Z.; Chen, S.; Balk, S.P.; Yuan, X. Doxycycline regulated induction of AKT in murine prostate drives proliferation independently of p27 cyclin dependent kinase inhibitor downregulation (2012), PLoS ONE, 7, e41330.
[Liberal 2012] Liberal, V.; Martinsson-Ahlzen, H.S.; Liberal, J.; Spruck, C.H.; Widschwendter, M.; McGowan, C.H.; Reed, S.I. Cyclin-dependent kinase subunit (Cks) 1 or Cks2 overexpression overrides the DNA damage response barrier triggered by activated oncoproteins (2012), Proc. Natl. Acad. Sci. USA, 109, 2754-2759.
[Chen 2013] Chen, N.; Yang, H.; Niu, J.; Liu, S. Determination of kinetic parameters and structure-activity relationships of ginsenosides as inhibitors of cyclin-dependent kinase 5/p25 using ultra-pressure liquid chromatography with triple quadrupole tandem mass spectrometry (2013), Rapid Commun. Mass Spectrom., 27, 985-992.
[Albert 2014] Albert, T.K.; Rigault, C.; Eickhoff, J.; Baumgart, K.; Antrecht, C.; Klebl, B.; Mittler, G.; Meisterernst, M. Characterization of molecular and cellular functions of the cyclin-dependent kinase CDK9 using a novel specific inhibitor (2014), Br. J. Pharmacol., 171, 55-68.
[Yan 2016] Yan, G.X.; Zhang, J.; Shodhan, A.; Tian, M.; Miao, W. Cdk3, a conjugation-specific cyclin-dependent kinase, is essential for the initiation of meiosis in Tetrahymena thermophila (2016), Cell Cycle, 15, 2506-2514.
[Vymetalova 2016] Vymetalova, L.; Havlicek, L.; Sturc, A.; Skraskova, Z.; Jorda, R.; Pospisil, T.; Strnad, M.; Krystof, V. 5-Substituted 3-isopropyl-7-[4-(2-pyridyl)benzyl]amino-1(2)H-pyrazolo[4,3-d]pyrimidines with anti-proliferative activity as potent and selective inhibitors of cyclin-dependent kinases (2016), Eur. J. Med. Chem., 110, 291-301.
[Liang 2015] Liang, K.; Gao, X.; Gilmore, J.M.; Florens, L.; Washburn, M.P.; Smith, E.; Shilatifard, A. Characterization of human cyclin-dependent kinase 12 (CDK12) and CDK13 complexes in C-terminal domain phosphorylation, gene transcription, and RNA processing (2015), Mol. Cell. Biol., 35, 928-938.
[Monnerat 2013] Monnerat, S.; Almeida Costa, C.I.; Forkert, A.C.; Benz, C.; Hamilton, A.; Tetley, L.; Burchmore, R.; Novo, C.; Mottram, J.C.; Hammarton, T.C. Identification and functional characterisation of CRK12:CYC9, a novel cyclin-dependent kinase (CDK)-cyclin complex in Trypanosoma brucei (2013), PLoS ONE, 8, e67327.
[Li 2016] Li, Y.; Jiang, F.; Shi, X.; Liu, X.; Yang, H.; Zhang, Z. Identification and characterization of the cyclin-dependent kinases gene family in silkworm, Bombyx mori (2016), DNA Cell Biol., 35, 13-23 .